Midbody;Nucleoplasm;Plasma membrane
Organism: Homo sapiens
Source: HPA subcellular, additional location

Members (2):
1. CPEB3, RTN4RL1